A compound

Properties
  Formula: C25H30N2O5
  Exact mass: 438.2155
  Mol weight: 438.52

Classification
  Prodrugs [br08324.html]

The compound described above: Quinapril
KEGG compound C07398

Comment
  Same as: D03752

Cross-references
  CAS: 85441-61-8
  PubChem: 9602
  ChEBI: 8713
  J-GLOBAL: J39.673G
